Pathway: molybdopterin biosynthesis
Organism: Aspergillus nidulans (strain FGSC A4 / ATCC 38163 / CBS 112.46 / NRRL 194 / M139) (Emericella nidulans)

Class: Cofactor biosynthesis

Member: Molybdopterin synthase sulfur carrier subunit, gene cnxG, UniProt Q9Y8C2
  Location: Cytoplasm
  Function: Acts as a sulfur carrier required for molybdopterin biosynthesis. Component of the molybdopterin synthase complex that catalyzes the conversion of precursor Z into molybdopterin by mediating the incorporation of 2 sulfur atoms into precursor Z to generate a dithiolene group. In the complex, serves as sulfur donor by being thiocarboxylated (-COSH) at its C-terminus by uba4. After interaction with MOCS2B, the sulfur is then transferred to precursor Z to form molybdopterin.
  Evidence for the pathway: by sequence model
Member: Molybdopterin synthase catalytic subunit, gene cnxH, UniProt Q9Y8C1, EC 2.8.1.12
  2 [molybdopterin-synthase sulfur-carrier protein]-C-terminal-Gly-aminoethanethioate + cyclic pyranopterin phosphate + H2O = molybdopterin + 2 [molybdopterin-synthase sulfur-carrier protein]-C-terminal Gly-Gly + 2 H(+) [RHEA:26333]
  Location: Cytoplasm
  Function: Catalytic subunit of the molybdopterin synthase complex, a complex that catalyzes the conversion of precursor Z into molybdopterin. Acts by mediating the incorporation of 2 sulfur atoms from thiocarboxylated MOCS2A into precursor Z to generate a dithiolene group.
  Evidence for the pathway: by sequence model
Member: Molybdenum cofactor sulfurase, gene hxB, UniProt Q9UV64, EC 2.8.1.9
  Mo-molybdopterin + L-cysteine + AH2 = thio-Mo-molybdopterin + L-alanine + A + H2O [RHEA:42636]
  Cofactors: pyridoxal 5'-phosphate
  Evidence for the pathway: experimental (PMID:11029694)
Member: Adenylyltransferase and sulfurtransferase uba4, gene uba4, UniProt O59954, EC 2.7.7.80, 2.8.1.11
  [molybdopterin-synthase sulfur-carrier protein]-C-terminal Gly-Gly + ATP + H(+) = [molybdopterin-synthase sulfur-carrier protein]-C-terminal Gly-Gly-AMP + diphosphate [RHEA:43616]
  [molybdopterin-synthase sulfur-carrier protein]-C-terminal Gly-Gly-AMP + S-sulfanyl-L-cysteinyl-[cysteine desulfurase] + AH2 = [molybdopterin-synthase sulfur-carrier protein]-C-terminal-Gly-aminoethanethioate + L-cysteinyl-[cysteine desulfurase] + A + AMP + 2 H(+) [RHEA:48612]
  Cofactors: Zn(2+)
  Location: Cytoplasm, cytosol
  Function: Plays a central role in 2-thiolation of mcm(5)S(2)U at tRNA wobble positions of cytosolic tRNA(Lys), tRNA(Glu) and tRNA(Gln) (By similarity). Also essential during biosynthesis of the molybdenum cofactor (PubMed:9614089). Acts by mediating the C-terminal thiocarboxylation of sulfur carriers urm1 and mocs2a (By similarity). Its N-terminus first activates urm1 and mocs2a as acyl-adenylates (-COAMP), then the persulfide sulfur on the catalytic cysteine is transferred to urm1 and mocs2a to form thiocarboxylation (-COSH) of their C-terminus. The reaction probably involves hydrogen sulfide that is generated from the persulfide intermediate and that acts as a nucleophile towards urm1 and mocs2a. Subsequently, a transient disulfide bond is formed. Does not use thiosulfate as sulfur donor; nfs1 probably acting as a sulfur donor for thiocarboxylation reactions (By similarity).
  Evidence for the pathway: by sequence model
